Drug group: AMPA receptor antagonist
KEGG drug group DG01569

[Class]
- Neuropsychiatric agent
- DG03199  Antiepileptic agent

[Members]
- D00537  Topiramate (JAN/USP/INN)  <JP/US>
- Perampanel
- D08964  Perampanel (JAN/USAN)  <JP/US>
- D10780  Perampanel hydrate (JAN)  <JP/US>
- D06656  Tezampanel (USAN)
- D09035  Zonampanel (INN/USAN)
